THO complex
Organism: Saccharomyces cerevisiae S288C
Source: CYC2008 curated catalogue

Subunits:
- HPR1
- MFT1
- RLR1
- THP2

Method: Affinity Capture-Western
References: PMID 11060033